MNXR123924: transport of chitobiose

Reaction: N,N'-diacetylchitobiose (MNXM1106005) [side 1] + an [HPr protein]-Npi-phospho-L-histidine (MNXM162243) [side 2] = an [HPr]-L-histidine (MNXM162244) [side 2] + diacetylchitobiose-6'-phosphate (MNXM726813) [side 2]
Mass and charge balanced. Transport between compartments.
EC numbers: 2.7.1.196 (protein-N(pi)-phosphohistidine--N,N'-diacetylchitobiose phosphotransferase)

The same reaction in each source database:
- MetaCyc TRANS-RXN-155B (transport of chitobiose): an [HPr protein]-Npi-phospho-L-histidine [inside] + N,N'-diacetylchitobiose [outside] => N,N'-diacetylchitobiose 6'-phosphate [inside] + an [HPr]-L-histidine [inside]
